# IFIH1 mutation
KEGG variant 64135v1, Homo sapiens
Type: Loss of function
Gene: IFIH1  interferon induced with helicase C domain 1

[Variations]
mutations; OmimVar: 606951

[Networks]
RLR signaling (nt06519)

[Diseases]
Disorders of innate immunity (H02525)

[References]
Lamborn IT et al. Recurrent rhinovirus infections in a child with inherited MDA5 deficiency. J Exp Med 214:1949-1972 (2017) doi:10.1084/jem.20161759
